Orthohepadnavirus protein X
KEGG ortholog K21854
Symbol: X

Pathways
* Viral genome structure (map03230)
* Virion - Hepatitis viruses (map03272)
* Hepatitis B (map05161)
* Viral carcinogenesis (map05203)

Networks
* Hepatitis B virus (HBV) (nt06162)
* PI3K signaling (cancer) (nt06214)
* Hepatocellular carcinoma (nt06263)
* TGFB signaling (nt06507)
* JAK-STAT signaling (nt06518)
* RLR signaling (nt06519)
* Apoptosis (nt06524)
* HBV HBx to PI3K signaling pathway (N00267)
* HBV HBx to RIG-I-like receptor signaling pathway (N00268)
* HBV HBx to TGF-beta signaling pathway (N00531)
* HBV HBx to Egr-mediated transcription (N00532)
* HBV HBx to Crosstalk between extrinsic and intrinsic apoptotic pathways (N00533)
* HBV HBx to Crosstalk between extrinsic and intrinsic apoptotic pathways (N00534)
* HBV HBx to p53-mediated transcription (N00535)
* HBV HBx to cell cycle G1/S (N00537)
* HBV HBx to Ca2+-PYK2-RAS-ERK signaling pathway (N00539)
* HBV HBx to RAS-ERK signaling pathway (N00540)
* HBV HBx to RAS-ERK signaling pathway (N00541)
* HBV HBx to JNK signaling pathway (N00543)
* HBV HBx to CREB-mediated transcription (N00544)
* HBV HBx to ERK signaling pathway (N00545)
* HBV HBx to Jak-STAT signaling pathway (N00548)

Functional classification
* KEGG Orthology (KO) > Brite Hierarchies > Viral protein families > Viral proteins
* Viral proteins > dsDNA-RT viruses > Hepatitis B virus

References
* Idrissi ME et al. HBx triggers either cellular senescence or cell proliferation depending on cellular phenotype. J Viral Hepat 23:130-8 (2016) doi:10.1111/jvh.12450
